RHEA:34403: carlactone synthase

Enzyme classification: EC 1.13.11.69, carlactone synthase
Equation: 9-cis-10'-apo-beta-carotenal + 2 O2 = (2E,4E,6E)-7-hydroxy-4-methylhepta-2,4,6-trienal + (11R)-carlactone
Left side:
- 9-cis-10'-apo-beta-carotenal [9-cis-10'-apo-β-carotenal]: CHEBI:67192; formula C27H36O, charge 0; SMILES CC1=C(/C=C/C(C)=C\C=C\C(C)=C\C=C\C=C(C)\C=C\C=O)C(C)(C)CCC1
- 2 x O2 [dioxygen]: CHEBI:15379; formula O2, charge 0; SMILES O=O
Right side:
- (2E,4E,6E)-7-hydroxy-4-methylhepta-2,4,6-trienal: CHEBI:67191; formula C8H10O2, charge 0; SMILES CC(/C=C/C=O)=C\C=C\O
- (11R)-carlactone: CHEBI:194508; formula C19H26O3, charge 0; SMILES CC1=C[C@H](O/C=C(C)\C=C\C2=C(C)CCCC2(C)C)OC1=O
Reaction SMILES (left to right): [H]C(=O)/C=C/C(C)=C/C=C/C=C(C)/C=C/C=C(C)\C=C\C1=C(C)CCCC1(C)C.O=O.O=O>>CC(/C=C/C=O)=C\C=C\O.CC1=C[C@H](O/C=C(C)\C=C\C2=C(C)CCCC2(C)C)OC1=O
Status: approved, chemically balanced.
Gene Ontology function: GO:0102396 9-cis-10'-apo-beta-carotenal cleavage oxygenase activity
Cross-references: MetaCyc RXN-13643; KEGG R10558

Enzymes curated in Swiss-Prot (2 proteins, 2 organisms):
- Arabidopsis thaliana (Mouse-ear cress): CCD8, Carotenoid cleavage dioxygenase 8, chloroplastic (Q8VY26; experimental; PMID:22422982)
- Oryza sativa subsp. japonica (Rice): CCD8B, Carotenoid cleavage dioxygenase 8 homolog B, chloroplastic (Q8LIY8; experimental; PMID:22422982)

Literature: PMID:22422982, PMID:15342640, PMID:12815068
